Pathway figure: The actions of Pirh2 and KLHDC10 in mammalian RQC
Paper: Convergence of mammalian RQC and C-end rule proteolytic pathways via alanine tailing. Anna Thrun, et al. Mol Cell. ;81(10):2112-2122.e7. PMC8141035, F5
Automatic matches of the figure's words to Homo sapiens gene names (unchecked): MT-TA, NEMF, PTRH1, KLHDC10, ANKZF1
Automatic matches of the figure's words to Mus musculus gene names (unchecked): mt-Ta, Nemf, Poo, Ptrh1, Klhdc10, Ankzf1

Caption: Exposure of 60S subunit-associated peptidyl-tRNA in response to ribosome stalling and splitting is the key trigger for NEMF recruitment, the first step in mammalian RQC. Subsequent ubiquitylation of the nascent-chain by Listerin promotes extraction and proteasomal degradation (RQC-L; L for Listerin). The extent to which NEMF elongates nascent-chains with Ala tails prior to Listerin-mediated ubiquitylation likely varies according to the Lys accessibility of each substrate, with the dashed arrow indicating situations in which C-terminal tailing is not required for Listerin to act. When Listerin action becomes limiting, NEMF-mediated Ala tails serve as a proteolytic signal for the E3 ligases Pirh2 and KLHDC10, which bind to and ubiquitylate the released nascent-chains (RQC-C; C for C-end rule pathway). Represented are: ribosomal subunits (grey), tRNA-Lys and Lys (blue), NEMF (green), tRNA-Ala and Ala (orange), Listerin (yellow), Ubiquitin (red), E2 (navy) and Pirh2 or KLHDC10 (magenta).
